Reaction: Vindoline + Catharanthine <-> 3',4'-Anhydrovinblastine (SABIO-RK)
Pathways: Biosynthesis of secondary metabolites; Indole alkaloid biosynthesis; Metabolic pathways
KEGG Reaction: R05858